# Steigviridae putative RNA polymerase subunit
KEGG ortholog K26717

Functional classification:
- KEGG Orthology (KO) > Not Included in Pathway or Brite > Unclassified: genetic information processing > Viral proteins
